MTOR
Mus musculus, iPTMnet

Note: the organism is that of the substrates

Substrates (phosphorylation sites) (7):
- Akt1 (Akt serine/threonine kinase 1): S473 (UniProt); T450 (UniProt); PMID 12783884, 21045808
- Eif4ebp2 (eukaryotic translation initiation factor 4E binding protein 2): S65 (UniProt); T37 (UniProt); T46 (UniProt); T70 (UniProt); PMID 20347422
- Rptor (regulatory associated protein of MTOR, complex 1): S859 (UniProt); S863 (UniProt); PMID 19144319
- Sqstm1 (sequestosome 1): S351 (UniProt); PMID 24011591
- Tfe3 (transcription factor E3): S320 (UniProt); PMID 27913603
- Tfeb (transcription factor EB): S141 (UniProt); PMID 21183079
- Ulk1 (unc-51 like kinase 1): S757 (UniProt); PMID 21183079
